EC 3.4.25.1: proteasome endopeptidase complex (BRENDA) (part 3 of 8)
Reaction: cleavage of peptide bonds with very broad specificity
Localisation in Homo sapiens: cytoplasm [Rivett 1993, Piccinini 2005, Klare 2007]; nucleoplasm [Rivett 1993, Klare 2007]; nucleus (of neurons of the putamen and substantia nigra of Parkinson's disease patients, no nuclear localization is observed in the same areas of brains of controls) [Nakamura 2006]; microsome [Klare 2007]; nucleus [Bardag-Gorce 2009]
Source tissue in Homo sapiens: prostate cancer cell [Adams 1999]; erythrocyte [Lee 1990, Dick 1991, Diaz-Hernandez 2006, Tambyrajah 2007, Chen 2009, Clerc 2009, Harshbarger 2015, Rut 2018, Witkowska 2017]; breast adenocarcinoma cell [Teicher 1999]; brain [Iqbal 1995]; liver [Iqbal 1995, Chen 2008, Bardag-Gorce 2009]; HL-60 cell [Drexler 1997, Fu 2007, Sun 2015]; brain (with lewy body disease) [Rivett 1993]; lewy body [Rivett 1993]; neurofibrillary tangle [Rivett 1993]; fibroblast (lung) [Sitte 2000]; lung (fibroblast) [Sitte 2000]; glioblastoma cell [Piccinini 2005]; brain (substantia nigra and putamen) [Nakamura 2006]; caudate putamen (localization in nuclei of neurons of the putamen and substantia nigra of Parkinson's disease patients, no nuclear localization is observed in the same areas of brains of controls) [Nakamura 2006]; neuron (localization in nuclei of neurons of the putamen and substantia nigra of Parkinson's disease patients, no nuclear localization is observed in the same areas of brains of controls) [Nakamura 2006]; substantia nigra (localization in nuclei of neurons of the putamen and substantia nigra of Parkinson's disease patients, no nuclear localization is observed in the same areas of brains of controls) [Nakamura 2006]; T-47D cell [Collado 2007]; HEK-293 cell [Arlt 2007]; Hep-G2 cell [Fu 2007, Sun 2015]; K-562 cell [Tsimokha 2007]; HeLa-S3 cell [Klare 2007, Nakamura 2009]; lymphoblastoid cell line [Mishto 2008, Baldisserotto 2009a, Baldisserotto 2009b]; brain cortex [Gillardon 2007]; skeletal muscle [Chen 2008]; MDA-MB-231 cell (breast cancer cell) [Huo 2010]; A-549 cell [Elangovan 2009, Sun 2015]; mononuclear cell (from peripheral blood) [Baldisserotto 2009b]; BCWM.1 cell [Roccaro 2010]; bone marrow (primary Waldenstroem macroglobulinemia cells) [Roccaro 2010]; myeloma cell (primary, multiple) [Baumann 2009]; melanoma cell [Seeger 2010]; carcinoma cell [Kupperman 2010]; pancreatic cancer cell [Chen 2009]; SW-1990 cell [Chen 2009]; LNCAP-C4-2B cell (prostate cancer cell line) [Hindo 2009]; MCF-10A cell [Hindo 2009]; PC-3 cell (prostate cancer cell line) [Hindo 2009]; HeLa cell [Alvarez-Castelao 2009, Sun 2015]; astrocyte (from subjects with Alexander disease) [Tang 2010]; white matter (from subjects with Alexander disease, significantly decreased PGPH and chymotrypsin-like protease activities in white matter from Alexander disease patients expressing GFAP R239C, R416W, and R239H mutants) [Tang 2010]; monocyte [Berges 2009]; T-lymphocyte [Berges 2009, Liepe 2010]
Source tissue in Homo sapiens: MDA-MB-231 cell (breast cancer cells) [Zhang 2010]; acute myeloid leukemia cell (primary cells, and cell lines) [Matondo 2010]; KG-1A cell [Matondo 2010]; U-937 cell [Matondo 2010]; HT-29 cell (colon cancer cell line) [Radhakrishnan 2010]; LNCaP cell (prostate cancer cell line) [Radhakrishnan 2010]; MDA-MB-231 cell (breast cancer cell line) [Radhakrishnan 2010]; U2-OS cell (osteosarcoma cell line) [Radhakrishnan 2010]; B-lymphocyte (immortalized with Epstein Barr virus) [Liepe 2010]; lymphoblast [Liepe 2010]; A-375 cell [Sun 2015]; BGC-823 cell [Sun 2015]; DU-145 cell [Sun 2015]; HCT-8 cell [Sun 2015]; JURKAT cell [Sun 2015]; MCF-7 cell [Sun 2015]; SW-480 cell [Sun 2015]; commercial preparation [Gruba 2016]; HEK-293F cell [Rut 2018]
Post-translational modification in Homo sapiens: acetylation (N-terminal acetylation of subunit alpha7) [Gillardon 2007]; dephosphorylation (N-terminal dephosphorylation of subunit alpha7) [Gillardon 2007]
Variants in Homo sapiens: Ubiquitinated proteins accumulate upon ectopic expression of S5aC. Ectopic S5a-UIM expression arrests cell cycle at G0 rather than at G2/M by epoxomicin. Downregulation of S5a by siRNA [Elangovan 2009]; construction of open-gated mutant, alpha3DELTAN 20S particles, that show much higher basal chymotrypsin-like activity compared with wild-type 20S activity, and are not inhibitable by prion protein isoforms, overview [Deriziotis 2011]
Subunits in Homo sapiens: in the catalytic core, the 20S proteasome, the beta1, beta2 and beta5 subunits show peptidylglutamyl peptide hydrolyzing, trypsin-like and chymotrypsin-like activities, respectively. By INF-gamma and TNFalpha stimulus, these subunits are replaced by their counterparts LMP2, MECL-1 and LMP7, defined inducible subunits, thus originating the immunoproteasome [Piccinini 2005]; tetramer (alpha5-subunit PSMA5 exists as tetramer) [Han 2004]; heteromer (the 20S proteasomes are cylinder-shaped heteromeric dimers with a subunit configuration of alpha7, beta7, beta7, alpha7) [Klare 2007]; multimer (7 * ? (20S alpha-type subunits) + 10 * ? (20S beta-type subnits) + 16 * ? (19S ATPase subunits) + 14 * ? (19S non-ATPase subunits)) [Chen 2008]; in the 20S proteasome, the 20S core particle is composed of 28 subunits arranged in four stacked heptameric rings, alpha7beta7beta7alpha7, forming a symmetrical barrel-shaped structure. Determination of the subunits in proteasomal analysis, method optimization, overview [Chen 2009]; three-dimensional structures of the 26S proteasome, e.g. the 19S subunits of 26S proteasome, including proteasomal ATPases, ubiquitin receptors, deubiquitinating enzymes and subunits that contain PCI domain, or the molecular structures of the barrel-shaped 20S protease core particle, detailed overview. Simple assembly process of the 20S proteasome. The 20S proteasome shows a hollow barrel-shaped structure with C2 symmetry composed of four stacked rings: two inner beta rings and two outer alpha rings. The eukaryotic alpha and beta rings are each composed of seven distinct homologous subunits, which form a pseudo 7fold symmetrical structure of alpha1-7beta1-7beta1-7alpha1-7, with proteolytic active sites located at the N-termini of three subunits, beta1, beta2 and beta5, of each beta-ring. Another form of proteasome, called immunoproteasome, in which three beta-subunits of the normal 20S, beta1, beta2, beta5 are replaced by three IFN-gamma induced beta-subunits, beta1i, beta2i, beta5i. ATPase induced gate opening in the 20S CP [Kim 2011]
pH optimum in Homo sapiens: 7.5 (assay at) [Huo 2010, Baldisserotto 2009b, Baumann 2009, Chen 2009, Hindo 2009]; 7.2 (assay at) [Tang 2010]; 7.4 (assay at) [Berges 2009, Matondo 2010]; 7.3 (assay at) [Liepe 2010]
Temperature optimum in Homo sapiens: 37 °C (assay at) [Huo 2010, Baldisserotto 2009b, Kupperman 2010, Chen 2009, Hindo 2009, Berges 2009, Zhang 2010, Liepe 2010]; 30 °C (assay at) [Baumann 2009]; 22 °C (assay at room temperature) [Tang 2010]; 22 °C (in vivo assay at room temperature) [Matondo 2010]; 37 °C (in vitroo assay at) [Matondo 2010]
Stability in Homo sapiens: Blm10 (a large protein known to attach to the alpha ring surface of proteasomes), the 19S regulatory particles, and the Pre4 C-terminal extension have partly redundant functions in 20S catalytic core particle formation and maturation [Marques 2007]
Crystal structure in Homo sapiens: purified 20S protease core, X-ray diffraction structure determination and analysis [Kim 2011]; in complex with carfilzomib, hanging drop vapor diffusion method, using 0.2 M sodium formate, 40% (w/v) 2-methyl-2,4-pentanediol, at 16°C [Harshbarger 2015]; structure of the human 20S proteasome core bound to substrate analogue inhibitor adamantaneacetyl-(6-aminohexanoyl)3-(leucyl)3-vinylmethyl-sulfone, at a resolution of around 3.5 A [Da Fonseca 2015]; in complex with peptide KYFTGSKLWRSYYA, to 3 A resolution [Witkowska 2017]
Cloning in Homo sapiens: PSMA5 is subcloned into the vector pET-22b(+) and expressed as inclusion bodies in Escherichia coli BL21 [Han 2004]; expressed in Jurkat cells [Tambyrajah 2007]; expressed in 293 cell line [Wang 2007]; expressed in Escherichia coli BL21 (DE3) cells and AH109 cells [Chen 2008]
Purification in Homo sapiens: Q-Sepharose HP chromatography [Tambyrajah 2007]; Ni2+ chelate chromatography [Wang 2007]; IgG-affinity resin chromatography [Klare 2007]; DEAE-Toyopearl 650S column chromatography and Superose 6 gel filtration [Gillardon 2007]; glutathione Sepharose 4B beads chromatography [Chen 2008]; partially by preparation of erythrocytes, lysis, and differential centrifugation, determination of the subunits in proteasomal analysis, overview [Chen 2009]; HiTrap phenyl-Sepharose column chromatography [Harshbarger 2015]
Application in Homo sapiens: medicine (nuclear localization of 20S proteasome seems to be associated with the pathogeneses of Parkinson's disease) [Nakamura 2006]; medicine (proteasome inhibitors are used for the treatment of multiple myeloma and recurring mantle cell lymphoma, e.g. inhibitors MLN9708 and bortezomib, overview) [Kupperman 2010]; medicine (possible use of proteasome inhibitors for immunosuppression) [Berges 2009]; medicine (Nrf1-mediated proteasome homeostasis can be an attractive target for therapeutic intervention in cancer) [Radhakrishnan 2010]; medicine (proteasome inhibitors and other Hsp70 inducing agents may be useful in the treatment of a variety of genetic diseases caused by missense mutations) [Singh 2010]; peptide splicing is an intrinsic additional catalytic property of the proteasome, which may provide a qualitative peptide pool for immune selection [Liepe 2010]; analysis (simultaneous labeling and detection of constitutive 20S proteasome subunits using an affinity-based probe cocktail and application to biological samples) [Rut 2018]
Names used in Homo sapiens: 20S proteasome [Wang 2003, Tambyrajah 2007, Marques 2007, Klare 2007, Gillardon 2007, Huo 2010, Nakamura 2009, Baldisserotto 2009a, Baumann 2009, Kupperman 2010, Chen 2009, Hindo 2009, Zhang 2010, Matondo 2010, Clerc 2009, Bardag-Gorce 2009, Sun 2015, Harshbarger 2015]; 26S proteasome [Diaz-Hernandez 2006, Collado 2007, Arlt 2007, Fu 2007, Tsimokha 2007, Baert 2007, Elangovan 2009, Kupperman 2010, Chen 2009, Zhang 2010, Matondo 2010, Radhakrishnan 2010]; KIPase [Tambyrajah 2007]; 26S proteasome complex [Wang 2007]; 26S proteasome (the 26S proteasomes consist of a catalytic 20S core and two 19S regulatory complexes) [Mishto 2008]; 26S proteasome (the 26S proteasome is a large multisubunit complex containing a 20S proteolytic core particle and a 19S regulatory particle) [Chen 2008]; proteasome [Huo 2010, Nakamura 2009, Baldisserotto 2009a, Baldisserotto 2009b, Baumann 2009, Seeger 2010, Kupperman 2010, Alvarez-Castelao 2009, Tang 2010, Berges 2009, Matondo 2010, Radhakrishnan 2010, Singh 2010, Clerc 2009, Bardag-Gorce 2009]; multi-subunit protease complex [Baldisserotto 2009b]; c20S [Roccaro 2010]; constitutive proteasome 20S [Roccaro 2010]; i20S [Roccaro 2010]; immunoproteasome 20S [Roccaro 2010]; 26 S proteasome [Alvarez-Castelao 2009]; 20 S proteasome [Tang 2010]; 20S CP [Kim 2011]; 20S protease core [Kim 2011]

Protein in Rattus norvegicus: studied in [Djaballah 1993, Ugai 1993, Akaishi 1996, Ishiura 1990, Rivett 1993, Coux 1996, Farout 2000, Dahlmann 2001, Alvarez-Castelao 2005, Reshetnyak 2004, Farout 2006, Perepechaeva 2006, Zong 2006, Baumann 2009, Alvarez-Castelao 2009, Tai 2010]; male sprague-dawley rats [Waring 2010]; Wistar rats [Miura 2010]; male Wistar rats [Kloss 2010]
Natural substrates and products in Rattus norvegicus: the proteasome is a cylindrical, multicatalytic proteolytic machine with three peptidase activities, chymotryptic, tryptic and postglutamyl peptide hydrolytic [Waring 2010]; mass spectrometric analysis of proteasome interactions. Several proteasome-interacting proteins unique to synaptic 26S proteasomes, i.e. 14-3-3gamma, TAX1BP1, drebrin, SNAP-25, may modulate proteolysis in a synapse-specific manner. Three E3s, i.e. KCMF1, HUWE1, and UBE3A, and five DUBs, i.e. USP5, USP7, USP13, USP14, and UCH37, in association with synaptic proteasomes, which may help proteasomes function more efficiently, help determine specificity for certain types of conjugates, or insure the rapid elimination of ubiquitin chains released from the substrate [Tai 2010]
Substrates and products in Rattus norvegicus: Ala-Ala-Phe-7-amido-4-methylcoumarin + H2O -> ? [Djaballah 1993]; benzyloxycarbonyl-Leu-Leu-Glu-beta-naphthylamide + H2O -> ? [Djaballah 1993, Akaishi 1996]; succinyl-Leu-Leu-Val-Tyr-7-amido-4-methylcoumarin + H2O -> ? [Djaballah 1993, Ugai 1993, Akaishi 1996, Ishiura 1990, Reshetnyak 2004, Farout 2006, Zong 2006]; t-butyloxycarbonyl-Phe-Ser-Arg-7-amido-4-methylcoumarin + H2O -> ? [Akaishi 1996]; succinyl-Leu-Met-7-amido-4-methylcoumarin + H2O -> ? [Ishiura 1990]; t-butyloxycarbonyl-Leu-Arg-Arg-7-amido-4-methylcoumarin + H2O -> ? [Ishiura 1990]; AAF-7-amido-4-methylcoumarin + H2O -> ? (highest activity in testicle, kidney and brain) [Farout 2000]; benzyloxycarbonyl-GPAGG-4-aminobenzoate + H2O -> ? (highest activity in soleus and brain) [Farout 2000]; benzyloxycarbonyl-GPALG-4-aminobenzoate + H2O -> ? (highest activity in testicle, brain and soleus) [Farout 2000]; benzyloxycarbonyl-LLE-2-naphthylamide + H2O -> ? (highest activity in testicle) [Farout 2000]; N-succinyl-LLVY-7-amido-4-methylcoumarin + H2O -> ? (highest activity in testicle, liver and spleen) [Farout 2000]; N-tert-butyloxycarbonyl-LSTR-7-amido-4-methylcoumarin + H2O -> ? (highest activity in kidney) [Farout 2000]; benzoyl-VGR-7-amido-4-methylcoumarin + H2O -> ? [Dahlmann 2001]; benzyloxycarbonyl-LLE-7-amido-4-methylcoumarin + H2O -> ? [Dahlmann 2001]; N-succinyl-LLVY-7-amido-4-methylcoumarin + H2O -> ? [Dahlmann 2001]; IkappaBalpha + H2O -> ? (can be directly degraded by 20S proteasomes. Deletion constructs of IkappaBalpha allow us to the determine that N-terminal (DELTA1-70)and C-terminal regions (DELTA280-327, removing the PEST region) of IkappaBalpha are not required for IkappaBalpha degradation,while a further C-terminal deletion including part of the arm repeats (DELTAC2 245-327) almost completely suppress the degradation by 20S proteasome. Degradation of IkappaBalpha involves specific interactions with a C3 subunit of the proteasome) [Alvarez-Castelao 2005]; maximal chymotrypsin-like activity of the 20S proteasome, which contributes to the cytolytic mechanism of the natural killer cells, is associated with the conformational changes occuring in a cluster of highly conserved proteasome residues from the alpha-subunit that lead to the proteasome open conformation, allowing substrate access into the proteolytic chamber [Reshetnyak 2004]; succinyl-Ala-Ala-Phe-7-amido-4-methylcoumarin + H2O -> ? [Reshetnyak 2004]; N-Cbz-Leu-Leu-Glu-beta-naphthylamide + H2O -> ? [Farout 2006]
Substrates and products in Rattus norvegicus: N-t-Boc-Leu-Ser-Thr-Arg-7-amido-4-methylcoumarin + H2O -> ? [Farout 2006]; N-succinyl-LLVY-7-amido-4-methylcoumarin + H2O -> N-succinyl-LLVY + 7-amino-4-methylcoumarin (chymotrypsin-like proteasome activity) [Baumann 2009, Kloss 2010]; succinyl-LLVY-aminoluciferin + H2O -> succinyl-LLVY + aminoluciferin (chymotrypsin-like proteasome activity) [Baumann 2009]; benzoyl-VGR-4-methyl-7-amido-coumarin + H2O -> benzoyl-VGR + 4-methyl-7-amino-coumarin (trypsin-like proteasome activity) [Kloss 2010]; Z-LLE-4-methyl-7-amido-coumarin + H2O -> Z-LLE + 4-methyl-7-amino-coumarin (post-acidic proteasome activity) [Kloss 2010]; succinyl-Leu-Leu-Val-Tyr-7-amido-4-methylcoumarin + H2O -> succinyl-Leu-Leu-Val-Tyr + 7-amino-4-methylcoumarin [Tai 2010]
Metals and ions in Rattus norvegicus: Ca2+ (significantly stimulates activity of the 20S proteasome at pH 7.5, completely inhibits at pH 5.5) [Reshetnyak 2004]; K+ (100 mM, decreases the rate of hydrolysis of succinyl-Leu-Leu-Val-Tyr-7-amido-4-methylcoumarin and succinyl-Ala-Ala-Phe-7-amido-4-methylcoumarin 2fold) [Reshetnyak 2004]; Mg2+ (significantly stimulates activity of the 20S proteasome at pH 7.5, completely inhibits at pH 5.5) [Reshetnyak 2004]; Na+ (100 mM, decreases the rate of hydrolysis of succinyl-Leu-Leu-Val-Tyr-7-amido-4-methylcoumarin and succinyl-Ala-Ala-Phe-7-amido-4-methylcoumarin 2fold) [Reshetnyak 2004]; Zn2+ (does not significantly affect the activity of 20S proteasome at pH 7.5, the 20S proteasome expresses lower activity in the presence of Zn2+ ions in solution at the acidic pH) [Reshetnyak 2004]; Mg2+ (required) [Tai 2010]
Activators (+) in Rattus norvegicus: SDS (significantly stimulates activity of the 20S proteasome at pH 7.5, completely inhibits at pH 5.5) [Reshetnyak 2004]; protein kinase A (protein kinase A treatment drastically enhances 20S peptidase activities in a dose-dependent fashion) [Zong 2006]
Inhibitors (-) in Rattus norvegicus: 3,4-dichloroisocoumarin [Akaishi 1996]; chymostatin (partial inhibition) [Akaishi 1996]; hemin [Akaishi 1996]; p-chloromercuribenzoic acid [Akaishi 1996]; quercetin [Akaishi 1996]; chymostatin [Ishiura 1990]; leupeptin (inhibits trypsin-like activity) [Ishiura 1990]; p65/relA (inhibits the degradation of IkappaBalpha by the proteasome) [Alvarez-Castelao 2005]; Ca2+ (significantly stimulates activity of the 20S proteasome at pH 7.5, completely inhibits at pH 5.5) [Reshetnyak 2004]; Mg2+ (significantly stimulates activity of the 20S proteasome at pH 7.5, completely inhibits at pH 5.5) [Reshetnyak 2004]; SDS (significantly stimulates activity of the 20S proteasome at pH 7.5, completely inhibits at pH 5.5) [Reshetnyak 2004]; 4-hydroxy-2-nonenal (specific subunits of the 20S proteasome are targeted for modification by 4-hydroxy-2-nonenal (0.5 mM)) [Farout 2006]; N-Cbz-Leu-Leu-leucinal (MG132) [Farout 2006]; bortezomib [Waring 2010, Baumann 2009]; design and screening method development for protease inhibitors, that do not induce the proteasome, overview [Waring 2010]; lactacystin [Miura 2010]; 1-[1-(1-[(2,4-dioxoimidazolidin-1-ylimino)-methyl]-2-phenyl-ethylcarbamoyl)-2-(1H-indol-3-yl)-ethylcarbamoyl]-2-(1H-indol) (i.e. S-2209, targets NFkappaB activity, overview) [Baumann 2009]; bortezomib (an N-terminally blocked Phe-Leu dipeptide inhibitor containing a C-terminal boronic acid, inhibits chymotrypsin-likeand caspase-like actitivities of the proteasome, inhibitory pattern with the chymotrypsin-like activity of the intermediate-proteasome subtypes, overview) [Kloss 2010]; MG132 (i.e. Z-Leu-Leu-Leu-aldehyde, inhibits the chymotrypsin-like proteasome activity, inhibitory pattern with the chymotrypsin-like activity of the intermediate-proteasome subtypes, overview. Does not affect the caspase-like activity of subtypes II-2, I,-3, and I-4 at all) [Kloss 2010]; epoxomycin (effect on mRNA and protein abundance in PC-12 cells, overview) [Alvarez-Castelao 2009]; lactacystin (effect on mRNA and protein abundance in PC-12 cells, overview) [Alvarez-Castelao 2009]; MG132 (effect on mRNA and protein abundance in PC-12 cells) [Alvarez-Castelao 2009]; epoxomicin [Tai 2010]; NMDA (exposure causes the disassembly of 26S proteasomes and dissociation of E3, i.e. KCMF1, HUWE1, and UBE3A) [Tai 2010]
KM in Rattus norvegicus: 0.07 mM for N-succinyl-LLVY 7-amido-4-methylcoumarin [Dahlmann 2001]; 0.1 mM for benzoyl-VGR-7-amido-4-methylcoumarin [Dahlmann 2001]; 0.12 mM for benzyloxycarbonyl-LLE-7-amido-4-methylcoumarin [Dahlmann 2001]
Function in Rattus norvegicus: physiological function (oxidative stress caused by tert-butyl hydroperoxide and proteasome inhibition by lactacystin induce apoptosis in neurons and astrocytes. Suppression of proteasome activity triggers the translocation of cathepsin D from lysosomes to cytosol, mechanism, overview) [Miura 2010]; metabolism (the expression of unstable proteins is regulated by transcriptional regulation and not by degradation of the unstable protein by the ubiquitin/proteasome system, overview) [Alvarez-Castelao 2009]; physiological function (proteasome-mediated proteolysis is important for synaptic plasticity, neuronal development, protein quality control, and many other processes in neurons. The standard 26S subunits and a set of 28 proteasome-interacting proteins that associate substoichiometrically and may serve as regulators or cofactors in the brain differing in composition from other tissues. The content of proteasomes and their set of associated proteins can be altered by neuronal activity, in a manner likely to influence synaptic plasticity and learning) [Tai 2010]
Expression in Rattus norvegicus: ritonavir and A-792611 induce changes in the proteasome gene expression in rat liver, expression profiles, overview [Waring 2010]
Localisation in Rattus norvegicus: cytoplasm [Rivett 1993]; cytosol [Farout 2006, Tai 2010]; synapse [Tai 2010]

References:
[Djaballah 1993] Djaballah, H.; Rowe, A.J.; Harding, S.E.; Rivett, A.J. The multicatalytic proteinase complex (proteasome): Structure and conformational changes associated with changes in proteolytic activity (1993), Biochem. J., 292, 857-862.
[Ugai 1993] Ugai, S.i.; Tamura, T.; Tanahashi, N.; Takai, S.; Komi, N.; Chung, C.H.; Tanaka, K.; Ichihara, A. Purification and characterization of the 26S proteasome complex catalyzing ATP-dependent breakdown of ubiquitin-ligated proteins from rat liver (1993), J. Biochem., 113, 754-768.
[Adams 1999] Adams, J.; Palombella, V.J.; Sausville, E.A.; Johnson, J.; Destree, A.; Lazarus, D.D.; Maas, J.; Pien, C.S.; Prakash, S.; Elliott, P.J. Proteasome inhibitors: A novel class of potent and effective antitumor agents (1999), Cancer Res., 59, 2615-2622.
[Lee 1990] Lee, L.W.; Moomaw, C.R.; Orth, K.; McGuire, M.J.; DeMartino, G.N.; Slaughter, C.A. Relationships among the subunits of the high molecular weight proteinase, macropain (proteasome) (1990), Biochim. Biophys. Acta, 1037, 178-185.
[Akaishi 1996] Akaishi, T.; Sawada, H.; Yokosawa, H. Properties of 26S proteasome purified from rat skeletal muscles: Comparison with those of 26S proteasome from the rat brain (1996), Biochem. Mol. Biol. Int., 39, 1017-1021.
[Ishiura 1990] Ishiura, S.; Tsukahara, T.; Sugita, H. Molecular and biochemical properties of the ATP-stimulated multicatalytic proteinase, ingensin, from rat liver (1990), Int. J. Biochem., 22, 1195-1201.
[Teicher 1999] Teicher, B.A.; Ara, G.; Herbst, R.; Palombella, V.J.; Adams, J. The proteasome inhibitor PS-341 in cancer therapy (1999), Clin. Cancer Res., 5, 2638-2645.
[Dick 1991] Dick, L.R.; Moomaw, C.R.; DeMartino, G.N.; Slaughter, C.A. Degradation of oxidized insulin B chain by multiproteinase complex macropain (proteasome) (1991), Biochemistry, 30, 2725-2734.
[Iqbal 1995] Iqbal, M.; Chatterjee, S.; Kauer, J.C.; Das, M.; Messina, P.; Freed, B.; Biazzo, W.; Siman, R. Potent inhibitors of proteasome (1995), J. Med. Chem., 38, 2276-2277.
[Drexler 1997] Drexler, H.C.A. Activation of the cell death program by inhibition of proteasome function (1997), Proc. Natl. Acad. Sci. USA, 94, 855-860.
[Rivett 1993] Rivett, J. Proteasomes: Multicatalytic proteinase complexes (1993), Biochem. J., 291, 1-10.
[Coux 1996] Coux, O.; Tanaka, K.; Goldberg, A.L. Structure and functions of the 20S and 26S proteasomes (1996), Annu. Rev. Biochem., 65, 801-847.
[Farout 2000] Farout, L.; Lamare, M.C.; Cardozo, C.; Harrisson, M.; Briand, Y.; Briand, M. Distribution of proteasomes and of the five proteolytic activities in rat tissues (2000), Arch. Biochem. Biophys., 374, 207-212.
[Dahlmann 2001] Dahlmann, B.; Ruppert, T.; Kloetzel, P.M.; Kuehn, L. Subtypes of 20S proteasomes from skeletal muscle (2001), Biochimie, 83, 295-299.
[Sitte 2000] Sitte, N.; Huber, M.; Grune, T.; Ladhoff, A.; Doecke, W.D.; Von Zglinicki, T.; Davies, K.J.A. Proteasome inhibition by lipofuscin/ceroid during postmitotic aging of fibroblasts (2000), FASEB J., 14, 1490-1498.
[Wang 2003] Wang, C.C.; Bozdech, Z.; Liu, C.l.; Shipway, A.; Backes, B.J.; Harris, J.L.; Bogyo, M. Biochemical analysis of the 20 S proteasome of Trypanosoma brucei (2003), J. Biol. Chem., 278, 15800-15808.
[Piccinini 2005] Piccinini, M.; Rinaudo, M.T.; Anselmino, A.; Ramondetti, C.; Buccinna, B.; Fiano, V.; Ghimenti, C.; Schiffer, D. Characterization of the 20S proteasome in human glioblastomas (2005), Anticancer Res., 25, 3203-3210.
[Alvarez-Castelao 2005] Alvarez-Castelao, B.; Castano, J.G. Mechanism of direct degradation of IkappaBalpha by 20S proteasome (2005), FEBS Lett., 579, 4797-4802.
[Diaz-Hernandez 2006] Diaz-Hernandez, M.; Valera, A.G.; Moran, M.A.; Gomez-Ramos, P.; Alvarez-Castelao, B.; Castano, J.G.; Hernandez, F.; Lucas, J.J. Inhibition of 26S proteasome activity by huntingtin filaments but not inclusion bodies isolated from mouse and human brain (2006), J. Neurochem., 98, 1585-1596.
[Reshetnyak 2004] Reshetnyak, Y.K.; Kitson, R.P.; Lu, M.; Goldfarb, R.H. Conformational and enzymatic changes of 20S proteasome of rat natural killer cells induced by mono- and divalent cations (2004), J. Struct. Biol., 145, 263-271.
[Nakamura 2006] Nakamura, A.; Kitami, T.; Mori, H.; Mizuno, Y.; Hattori, N. Nuclear localization of the 20S proteasome subunit in Parkinsons disease (2006), Neurosci. Lett., 406, 43-48.
[Han 2004] Han, Y.G.; Liu, H.L.; Zheng, H.J.; Li, S.G.; Bi, R.C. Purification and refolding of human alpha5-subunit (PSMA5) of the 20S proteasome, expressed as inclusion bodies in Escherichia coli (2004), Protein Expr. Purif., 35, 360-365.
[Farout 2006] Farout, L.; Mary, J.; Vinh, J.; Szweda, L.I.; Friguet, B. Inactivation of the proteasome by 4-hydroxy-2-nonenal is site specific and dependant on 20S proteasome subtypes (2006), Arch. Biochem. Biophys., 453, 135-142.
[Tambyrajah 2007] Tambyrajah, W.S.; Bowler, L.D.; Medina-Palazon, C.; Sinclair, A.J. Cell cycle-dependent caspase-like activity that cleaves p27(KIP1) is the beta(1) subunit of the 20S proteasome (2007), Arch. Biochem. Biophys., 466, 186-193.
[Collado 2007] Collado, D.; Yoshihara, T.; Hamaguchi, M. DBC2 resistance is achieved by enhancing 26S proteasome-mediated protein degradation (2007), Biochem. Biophys. Res. Commun., 360, 600-603.
[Arlt 2007] Arlt, A.; Minkenberg, J.; Kruse, M.L.; Grohmann, F.; Foelsch, U.R.; Schaefer, H. Immediate early gene-X1 interferes with 26 S proteasome activity by attenuating expression of the 19 S proteasomal components S5a/Rpn10 and S1/Rpn2 (2007), Biochem. J., 402, 367-375.
[Wang 2007] Wang, X.; Chen, C.F.; Baker, P.R.; Chen, P.L.; Kaiser, P.; Huang, L. Mass spectrometric characterization of the affinity-purified human 26S proteasome complex (2007), Biochemistry, 46, 3553-3565.
[Fu 2007] Fu, Y.; Xu, B.; Zou, X.; Ma, C.; Yang, X.; Mou, K.; Fu, G.; Lue, Y.; Xu, P. Design and synthesis of a novel class of furan-based molecules as potential 20S proteasome inhibitors (2007), Bioorg. Med. Chem. Lett., 17, 1102-1106.
[Perepechaeva 2006] Perepechaeva, M.L.; Kolosova, N.G.; Grishanova, A.Y. Activity of 20S proteosomes and content of oxidized proteins in rat liver after long-term cold exposure (2006), Bull. Exp. Biol. Med., 142, 182-185.
[Tsimokha 2007] Tsimokha, A.S.; Mittenberg, A.G.; Kulichkova, V.A.; Kozhukharova, I.V.; Gause, L.N.; Konstantinova, I.M. Changes in composition and activities of 26S proteasomes under the action of doxorubicin - apoptosis inductor of erythroleukemic K562 cells (2007), Cell Biol. Int., 31, 338-348.
[Zong 2006] Zong, C.; Gomes, A.V.; Drews, O.; Li, X.; Young, G.W.; Berhane, B.; Qiao, X.; French, S.W.; Bardag-Gorce, F.; Ping, P. Regulation of murine cardiac 20S proteasomes: role of associating partners (2006), Circ. Res., 99, 372-380.
[Marques 2007] Marques, A.J.; Glanemann, C.; Ramos, P.C.; Dohmen, R.J. The C-terminal extension of the beta7 subunit and activator complexes stabilize nascent 20 S proteasomes and promote their maturation (2007), J. Biol. Chem., 282, 34869-34876.
[Klare 2007] Klare, N.; Seeger, M.; Janek, K.; Jungblut, P.R.; Dahlmann, B. Intermediate-type 20 S proteasomes in HeLa cells: "asymmetric" subunit composition, diversity and adaptation (2007), J. Mol. Biol., 373, 1-10.
[Mishto 2008] Mishto, M.; Luciani, F.; Holzhuetter, H.G.; Bellavista, E.; Santoro, A.; Textoris-Taube, K.; Franceschi, C.; Kloetzel, P.M.; Zaikin, A. Modeling the in vitro 20S proteasome activity: the effect of PA28-alphabeta and of the sequence and length of polypeptides on the degradation kinetics (2008), J. Mol. Biol., 377, 1607-1617.
[Gillardon 2007] Gillardon, F.; Kloss, A.; Berg, M.; Neumann, M.; Mechtler, K.; Hengerer, B.; Dahlmann, B. The 20S proteasome isolated from Alzheimers disease brain shows post-translational modifications but unchanged proteolytic activity (2007), J. Neurochem., 101, 1483-1490.
[Baert 2007] Baert, J.L.; Beaudoin, C.; Monte, D.; Degerny, C.; Mauen, S.; de Launoit, Y. The 26S proteasome system degrades the ERM transcription factor and regulates its transcription-enhancing activity (2007), Oncogene, 26, 415-424.
[Chen 2008] Chen, C.; Huang, C.; Chen, S.; Liang, J.; Lin, W.; Ke, G.; Zhang, H.; Wang, B.; Huang, J.; Han, Z.; Ma, L.; Huo, K.; Yang, X.; Yang, P.; He, F.; Tao, T. Subunit-subunit interactions in the human 26S proteasome (2008), Proteomics, 8, 508-520.
[Huo 2010] Huo, C.; Yang, H.; Cui, Q.C.; Dou, Q.P.; Chan, T.H. Proteasome inhibition in human breast cancer cells with high catechol-O-methyltransferase activity by green tea polyphenol EGCG analogs (2010), Bioorg. Med. Chem., 18, 1252-1258.
[Nakamura 2009] Nakamura, H.; Watanabe, M.; Ban, H.S.; Nabeyama, W.; Asai, A. Synthesis and biological evaluation of boron peptide analogues of Belactosin C as proteasome inhibitors (2009), Bioorg. Med. Chem. Lett., 19, 3220-3224.
[Waring 2010] Waring, J.F.; Ciurlionis, R.; Marsh, K.; Klein, L.L.; Degoey, D.A.; Randolph, J.T.; Spear, B.; Kempf, D.J. Identification of proteasome gene regulation in a rat model for HIV protease inhibitor-induced hyperlipidemia (2010), Arch. Toxicol., 84, 263-270.
[Elangovan 2009] Elangovan, M.; Shin, D.Y.; Yoo, Y.J. The ubiquitin-interacting motifs of S5a as a unique upstream inhibitor of the 26S proteasome (2009), Biochem. Biophys. Res. Commun., 388, 723-726.
[Miura 2010] Miura, Y.; Sakurai, Y.; Hayakawa, M.; Shimada, Y.; Zempel, H.; Sato, Y.; Hisanaga, S.; Endo, T. Translocation of lysosomal cathepsin D caused by oxidative stress or proteasome inhibition in primary cultured neurons and astrocytes (2010), Biol. Pharm. Bull., 33, 22-28.
[Baldisserotto 2009a] Baldisserotto, A.; Marastoni, M.; Gavioli, R.; Tomatis, R. New cyclic peptide proteasome inhibitors (2009), Bioorg. Med. Chem. Lett., 19, 1966-1969.
[Baldisserotto 2009b] Baldisserotto, A.; Destro, F.; Vertuani, G.; Marastoni, M.; Gavioli, R.; Tomatis, R. N-terminal-prolonged vinyl ester-based peptides as selective proteasome beta1 subunit inhibitors (2009), Bioorg. Med. Chem., 17, 5535-5540.
[Roccaro 2010] Roccaro, A.M.; Sacco, A.; Aujay, M.; Ngo, H.T.; Azab, A.K.; Azab, F.; Quang, P.; Maiso, P.; Runnels, J.; Anderson, K.C.; Demo, S.; Ghobrial, I.M. Selective inhibition of chymotrypsin-like activity of the immunoproteasome and constitutive proteasome in Waldenstrom macroglobulinemia (2010), Blood, 115, 4051-4060.
[Baumann 2009] Baumann, P.; Mueller, K.; Mandl-Weber, S.; Leban, J.; Doblhofer, R.; Ammendola, A.; Baumgartner, R.; Oduncu, F.; Schmidmaier, R. The peptide-semicarbazone S-2209, a representative of a new class of proteasome inhibitors, induces apoptosis and cell growth arrest in multiple myeloma cells (2009), Br. J. Haematol., 144, 875-886.
[Seeger 2010] Seeger, J.M.; Schmidt, P.; Brinkmann, K.; Hombach, A.A.; Coutelle, O.; Zigrino, P.; Wagner-Stippich, D.; Mauch, C.; Abken, H.; Kroenke, M.; Kashkar, H. The proteasome inhibitor bortezomib sensitizes melanoma cells toward adoptive CTL attack (2010), Cancer Res., 70, 1825-1834.
[Kupperman 2010] Kupperman, E.; Lee, E.C.; Cao, Y.; Bannerman, B.; Fitzgerald, M.; Berger, A.; Yu, J.; Yang, Y.; Hales, P.; Bruzzese, F.; Liu, J.; Blank, J.; Garcia, K.; Tsu, C.; Dick, L.; Fleming, P.; Yu, L.; Manfredi, M.; Rolfe, M.; Bolen, J. Evaluation of the proteasome inhibitor MLN9708 in preclinical models of human cancer (2010), Cancer Res., 70, 1970-1980.
[Kloss 2010] Kloss, A.; Meiners, S.; Ludwig, A.; Dahlmann, B. Multiple cardiac proteasome subtypes differ in their susceptibility to proteasome inhibitors (2010), Cardiovasc. Res., 85, 367-375.
[Chen 2009] Chen, G.; Luo, Y.; Wang, X.; Zhao, Z.; Liu, H.; Zhang, H.; Li, Z. A relatively simple and economical protocol for proteomic analyses of human 20S proteasome: compatible with both scaled-up and scaled-down purifications (2009), Electrophoresis, 30, 2422-2430.
[Hindo 2009] Hindo, S.S.; Frezza, M.; Tomco, D.; Heeg, M.J.; Hryhorczuk, L.; McGarvey, B.R.; Dou, Q.P.; Verani, C.N. Metals in anticancer therapy: copper(II) complexes as inhibitors of the 20S proteasome (2009), Eur. J. Med. Chem., 44, 4353-4361.
[Alvarez-Castelao 2009] Alvarez-Castelao, B.; Martin-Guerrero, I.; Garcia-Orad, A.; Castano, J.G. Cytomegalovirus promoter up-regulation is the major cause of increased protein levels of unstable reporter proteins after treatment of living cells with proteasome inhibitors (2009), J. Biol. Chem., 284, 28253-28262.
[Tang 2010] Tang, G.; Perng, M.D.; Wilk, S.; Quinlan, R.; Goldman, J.E. Oligomers of mutant glial fibrillary acidic protein (GFAP) inhibit the proteasome system in alexander disease astrocytes, and the small heat shock protein alphaB-crystallin reverses the inhibition (2010), J. Biol. Chem., 285, 10527-10537.
[Berges 2009] Berges, C.; Haberstock, H.; Fuchs, D.; Sadeghi, M.; Opelz, G.; Daniel, V.; Naujokat, C. Proteasome inhibition activates the mitochondrial pathway of apoptosis in human CD4+ T cells (2009), J. Cell. Biochem., 108, 935-946.
[Zhang 2010] Zhang, X.; Frezza, M.; Milacic, V.; Ronconi, L.; Fan, Y.; Bi, C.; Fregona, D.; Dou, Q.P. Inhibition of tumor proteasome activity by gold-dithiocarbamato complexes via both redox-dependent and -independent processes (2010), J. Cell. Biochem., 109, 162-172.
[Matondo 2010] Matondo, M.; Bousquet-Dubouch, M.P.; Gallay, N.; Uttenweiler-Joseph, S.; Recher, C.; Payrastre, B.; Manenti, S.; Monsarrat, B.; Burlet-Schiltz, O. Proteasome inhibitor-induced apoptosis in acute myeloid leukemia: a correlation with the proteasome status (2010), Leuk. Res., 34, 498-506.
[Radhakrishnan 2010] Radhakrishnan, S.K.; Lee, C.S.; Young, P.; Beskow, A.; Chan, J.Y.; Deshaies, R.J. Transcription factor Nrf1 mediates the proteasome recovery pathway after proteasome inhibition in mammalian cells (2010), Mol. Cell, 38, 17-28.
[Singh 2010] Singh, L.R.; Gupta, S.; Honig, N.H.; Kraus, J.P.; Kruger, W.D. Activation of mutant enzyme function in vivo by proteasome inhibitors and treatments that induce Hsp70 (2010), PLoS Genet., 6, e1000807.
[Clerc 2009] Clerc, J.; Groll, M.; Illich, D.J.; Bachmann, A.S.; Huber, R.; Schellenberg, B.; Dudler, R.; Kaiser, M. Synthetic and structural studies on syringolin A and B reveal critical determinants of selectivity and potency of proteasome inhibition (2009), Proc. Natl. Acad. Sci. USA, 106, 6507-6512.
[Bardag-Gorce 2009] Bardag-Gorce, F. Nuclear effects of ethanol-induced proteasome inhibition in liver cells (2009), World J. Gastroenterol., 15, 1163-1167.
[Kim 2011] Kim, H.M.; Yu, Y.; Cheng, Y. Structure characterization of the 26S proteasome (2011), Biochim. Biophys. Acta, 1809, 67-79.
[Deriziotis 2011] Deriziotis, P.; Andre, R.; Smith, D.M.; Goold, R.; Kinghorn, K.J.; Kristiansen, M.; Nathan, J.A.; Rosenzweig, R.; Krutauz, D.; Glickman, M.H.; Collinge, J.; Goldberg, A.L.; Tabrizi, S.J. Misfolded PrP impairs the UPS by interaction with the 20S proteasome and inhibition of substrate entry (2011), EMBO J., 30, 3065-3077.
[Tai 2010] Tai, H.C.; Besche, H.; Goldberg, A.L.; Schuman, E.M. Characterization of the brain 26S proteasome and its interacting proteins (2010), Front. Mol. Neurosci., 3, 0000.
[Liepe 2010] Liepe, J.; Mishto, M.; Textoris-Taube, K.; Janek, K.; Keller, C.; Henklein, P.; Kloetzel, P.M.; Zaikin, A. The 20S proteasome splicing activity discovered by SpliceMet (2010), PLoS Comput. Biol., 6, e1000830.
[Sun 2015] Sun, Q.; Xu, B.; Niu, Y.; Xu, F.; Liang, L.; Wang, C.; Yu, J.; Yan, G.; Wang, W.; Jin, H.; Xu, P. Synthesis, bioactivity, docking and molecular dynamics studies of furan-based peptides as 20S proteasome inhibitors (2015), ChemMedChem, 10, 498-510.
[Harshbarger 2015] Harshbarger, W.; Miller, C.; Diedrich, C.; Sacchettini, J. Crystal structure of the human 20S proteasome in complex with carfilzomib (2015), Structure, 23, 418-424.
[Gruba 2016] Gruba, N.; Wysocka, M.; Brzezinska, M.; Debowski, D.; Rolka, K.; Martin, N.; Lesner, A. Novel internally quenched substrate of the trypsin-like subunit of 20S eukaryotic proteasome (2016), Anal. Biochem., 508, 38-45 .
[Rut 2018] Rut, W.; Poreba, M.; Kasperkiewicz, P.; Snipas, S.J.; Drag, M. Selective substrates and activity-based probes for imaging of the human constitutive 20S proteasome in cells and blood samples (2018), J. Med. Chem., 61, 5222-5234 .
[Da Fonseca 2015] Da Fonseca, P.; Morris, E. Cryo-EM reveals the conformation of a substrate analogue in the human 20S proteasome core (2015), Nat. Commun., 6, 7573 .
[Witkowska 2017] Witkowska, J.; Gizynska, M.; Grudnik, P.; Golik, P.; Karpowicz, P.; Gieldon, A.; Dubin, G.; Jankowska, E. Crystal structure of a low molecular weight activator Blm-pep with yeast 20S proteasome - insights into the enzyme activation mechanism (2017), Sci. Rep., 7, 6177 .